Equation: dihydrocarveol + NAD(+) = dihydrocarvone + NADH + H(+)
Left side:
- dihydrocarveol: CHEBI:50215; formula C10H18O, charge 0; SMILES C=C(C)C1CCC(C)C(O)C1
- NAD(+) [NAD(1−)]: CHEBI:57540; formula C21H26N7O14P2, charge -1; SMILES NC(=O)c1ccc[n+]([C@@H]2O[C@H](COP(=O)([O-])OP(=O)([O-])OC[C@H]3O[C@@H](n4cnc5c(N)ncnc54)[C@H](O)[C@@H]3O)[C@@H](O)[C@H]2O)c1
Right side:
- dihydrocarvone: CHEBI:23733; formula C10H16O, charge 0; SMILES C=C(C)C1CCC(C)C(=O)C1
- NADH [NADH(2−)]: CHEBI:57945; formula C21H27N7O14P2, charge -2; SMILES NC(=O)C1=CN([C@@H]2O[C@H](COP(=O)([O-])OP(=O)([O-])OC[C@H]3O[C@@H](n4cnc5c(N)ncnc54)[C@H](O)[C@@H]3O)[C@@H](O)[C@H]2O)C=CC1
- H(+) [hydron]: CHEBI:15378; formula H, charge 1; SMILES [H+]
Reaction SMILES (left to right): C=C(C)C1CCC(C)C(O)C1.NC(=O)C1=CC=C[N+]([C@@H]2O[C@H](COP(=O)([O-])OP(=O)([O-])OC[C@H]3O[C@@H](N4C=NC5=C4N=CN=C5N)[C@H](O)[C@@H]3O)[C@@H](O)[C@H]2O)=C1>>C=C(C)C1CCC(C)C(=O)C1.NC(=O)C1=CN([C@@H]2O[C@H](COP(=O)([O-])OP(=O)([O-])OC[C@H]3O[C@@H](N4C=NC5=C4N=CN=C5N)[C@H](O)[C@@H]3O)[C@@H](O)[C@H]2O)C=CC1.[H+]
Status: approved, chemically balanced.
General form of 8 reaction(s):
- (1R,2R,4R)-dihydrocarveol + NAD(+) = (1R,4R)-dihydrocarvone + NADH + H(+) (RHEA:32391)
- (1S,2S,4S)-dihydrocarveol + NAD(+) = (1S,4S)-dihydrocarvone + NADH + H(+) (RHEA:32395)
- (1S,2R,4S)-neodihydrocarveol + NAD(+) = (1S,4S)-dihydrocarvone + NADH + H(+) (RHEA:32399)
- (1R,2S,4R)-neodihydrocarveol + NAD(+) = (1R,4R)-dihydrocarvone + NADH + H(+) (RHEA:32403)
- (1R,2S,4S)-neoisodihydrocarveol + NAD(+) = (1R,4S)-isodihydrocarvone + NADH + H(+) (RHEA:32407)
- (1R,2R,4S)-isodihydrocarveol + NAD(+) = (1R,4S)-isodihydrocarvone + NADH + H(+) (RHEA:32411)
- (1S,2S,4R)-isodihydrocarveol + NAD(+) = (1S,4R)-isodihydrocarvone + NADH + H(+) (RHEA:32415)
- (1S,2R,4R)-neoisodihydrocarveol + NAD(+) = (1S,4R)-isodihydrocarvone + NADH + H(+) (RHEA:32419)

Literature: PMID:10832640

Enzyme classification: EC 1.1.1.296, dihydrocarveol dehydrogenase
Cross-references: KEGG R06376; KEGG R06383; MetaCyc RXN-9389
Rhea entry RHEA:32387.
